E3 ubiquitin ligase: KEAP1 (kelch like ECH associated protein 1)
Species: Homo sapiens
Database: UbiBrowser, known E3 ligase substrates
Description: E3 family: BTB_3

Substrates (8):
- EGLN1 (egl-9 family hypoxia inducible factor 1): Overexpression of either CUL3, KEAP1 or both significantly increases PHD2 ubiquitination and reduces PHD2 protein abundance; PMID 31763849
- IKBKB (inhibitor of nuclear factor kappa B kinase subunit beta): KEAP1 E3 ligase-mediated downregulation of NF-kappaB signaling by targeting IKKbeta.; PMID 19818716
- MCM3 (minichromosome maintenance complex component 3): PMID 22199232
- NFE2L2 (NFE2 like bZIP transcription factor 2): Keap1 polyubiquitination coincided with Nrf2 stabilization and nuclear accumulation; PMID 15985429
- PALB2 (partner and localizer of BRCA2): PMID 26649820
- PGAM5 (PGAM family member 5, mitochondrial serine/threonine protein phosphatase): Keap1-dependent ubiquitination of PGAM5 results in proteasome-dependent degradation of PGAM5; PMID 17046835
- SOX9 (SRY-box transcription factor 9): This work reports that SOX9 protein abundance is regulated by the Cullin 3-based ubiquitin ligase KEAP1 via proteasome-mediated degradation; PMID 33173725
- SQSTM1 (sequestosome 1): PMID 28380357
